Receptor: GABRR3
Organism: Homo sapiens
Protein name: Gamma-aminobutyric acid receptor subunit rho-3

Ligands in cell-cell communication lists:
gamma-Aminobutyric acid: listed by MetaLinksDB; metabolite activation